Participants:
- (13R)-hydroperoxy-(9Z,11E)-octadecadienoate [13(R)-HPODE(1−)]: CHEBI:133985; formula C18H31O4, charge -1; SMILES CCCCC[C@H](/C=C/C=C\CCCCCCCC(=O)[O-])OO
- (12R,13R)-epoxy-(11S)-hydroxy-(9Z)-octadecenoate [12R(13R)-epoxy-11S-hydroxy-9(Z)-octadecenoate(1−)]: CHEBI:194412; formula C18H31O4, charge -1; SMILES CCCCC[C@H]1O[C@@H]1[C@@H](O)/C=C\CCCCCCCC(=O)[O-]
Reaction SMILES (left to right): CCCCC[C@H](/C=C/C=C\CCCCCCCC(=O)[O-])OO>>CCCCC[C@H]1O[C@@H]1[C@@H](O)/C=C\CCCCCCCC(=O)[O-]
Status: approved, chemically balanced.

Enzymes curated in Swiss-Prot (1 proteins, 1 organisms):
- Pyricularia oryzae (strain 70-15 / ATCC MYA-4617 / FGSC 8958) (Rice blast fungus) (Magnaporthe oryzae): MGG_10859, Bifunctional dioxygenase (DOX)-epoxy alcohol synthase (EAS) (G4N2X9; physiological direction left-to-right; experimental; PMID:25121983)

Literature: PMID:25121983

These participants make up RHEA:75675: (13R)-hydroperoxy-(9Z,11E)-octadecadienoate = (12R,13R)-epoxy-(11S)-hydroxy-(9Z)-octadecenoate
